cysteinylglycine-S-conjugate dipeptide hydrolase
KEGG reaction R12514

## Equation
R-S-Cysteinylglycine + H2O <=> L-Cysteine-S-conjugate + Glycine

## Compounds
  H2O (C00001, H2O)
  Glycine (C00037, C2H5NO2)
  L-Cysteine-S-conjugate (C02882, C3H6NO2SR)
  R-S-Cysteinylglycine (C05729, C5H9N2O3SR)

## Substrate-product pairs
  Glycine / R-S-Cysteinylglycine (RC00096)
  L-Cysteine-S-conjugate / R-S-Cysteinylglycine (RC00141)

## Enzymes
  cysteinylglycine-S-conjugate dipeptidase (EC 3.4.13.23)
